Curated chemical-gene interactions, Comparative Toxicogenomics Database
Organism: Cavia porcellus

Interactions in context:
- afimoxifene inhibits the reaction [[Cycloheximide co-treated with the compound] results in increased expression of FOS mRNA] (PMID 1505453)
- [Cycloheximide co-treated with the compound] results in increased expression of FOS mRNA (PMID 1505453)
- Fulvestrant inhibits the reaction [[Cycloheximide co-treated with the compound] results in increased expression of FOS mRNA] (PMID 1505453)
- Raloxifene Hydrochloride inhibits the reaction [[Cycloheximide co-treated with the compound] results in increased expression of FOS mRNA] (PMID 1505453)

Compound: Estradiol (MeSH D004958)
